Regulon: AT5G61890 regulon
Species: Arabidopsis thaliana
Database: AGRIS AtRegNet
Regulator gene: Integrase-type DNA-binding superfamily protein

Targets (4):
- ATE2F2 (AT1G47870), winged-helix DNA-binding transcription factor family protein: direct, Taylor-Teeples et al. 2014, PMID 25533953
- KNAT7 (AT1G62990), homeobox knotted-like protein: direct, Taylor-Teeples et al. 2014, PMID 25533953
- PHB (AT2G34710), Homeobox-leucine zipper family protein / lipid-binding START domain-containing protein: direct, Taylor-Teeples et al. 2014, PMID 25533953
- IRX6 (AT5G15630), COBRA-like extracellular glycosyl-phosphatidyl inositol-anchored protein family: direct, Taylor-Teeples et al. 2014, PMID 25533953
